tallow
Mus musculus, Comparative Toxicogenomics Database, MeSH C013698

Tallow affects the expression of mRNA:
- Aacs, Abca8b, Abcb1a, Abcc3, Abcc4, Abcg5, Abcg8, Acad10, Acly, Acot1, Acot10, Acss2, Adamdec1, Adgrv1, Akr1b8, Akr1c19, Akr1d1, Aldh1b1, Aldh3a2, Aldoc, Anxa2, Aox1, Apoa4, Arsg, Asns, Atp6v0d2, B3galt1, Banf1, Bche, Bcl6, Cadps2, Camk1d, Capg, Ca14, Ca3, Cav1, Ccl6, Ccnb2, Cd207, Cd84, Cdc20, Cdk1, Cdkn1a, Ces1g, Ces1e, Cfd, Cfl1, Chac1, Chil3, Cidec, Cish, Ckap2, Cks1b, Clec2h, Clec4n, Clec7a, Cnmd, Cobl, Cpap, Cpne8, Creld2, Csad, Csrp3, Cyb561, Cyb5r1, Cyp17a1, Cyp2b10, Cyp2c29, Cyp2c55, Cyp2j9, Cyp39a1, Cyp4a14, Cyp51, Cyp8b1, Daglb, Dapk1, Dbf4, Ddit3, Dhcr7, Dhx58, Dio1, Dnajb9, Dnajc12, Dusp6, E2f8, Efna1, Elovl2, Elovl3, Elovl5, Elovl6, Ephx1, Ethe1, Etnppl, Fabp2, Fabp7, Fads2, Fasn, Fcgr1, Fcgr4, Fgf1, Fgl1, Fkbp5, Fos, Foxa1, Foxo1, Foxq1, Frmd4b, G0s2, Gbp6, Gm2a, Golm1, Gpc1, Gpx3, Gpx7, Grpel2, Gsta2, Gsta4, Gstm1, Gstm2, Gstm3, Gstm4, Gstm6, H3c14, H3c15, Hmgcr, Hmox1, Hsd17b6, Hsd17b7, Hsd3b5, Hspb6, Icam1, Ifi44, Ifi47, Ifrd1, Ift70b, Igfbp1, Ikbke, Il13ra1, Il1r1, Il1rn, Inmt, Insc, Insig1, Invs, Itgb2, Iws1, Kdm5b, Kif20a, Klb, Krt23 (PMID 19680557)
- Lbp, Lcn2, Lgals3, Lifr, Lin7a, Lipg, Litaf, Lrg1, Lum, Ly86, Marco, Marveld2, Mcm6, Meg3, Mfsd2a, Mgst3, Mme, Mmp12, Mmp13, Moxd1, Mpeg1, Ms4a6d, Ms4a7, Mt2, Mterf2, Mvk, Nabp1, Nat8, Ncapg2, Nfic, Nme6, Nnmt, Nqo1, Nr2c1, Nr4a1, Nrg4, Nsdhl, Nucb2, Oasl1, Obp2a, Olig1, Omd, Or4c105, Or5b121, Orm2, Orm3, Osgin1, Osmr, Papss2, Paqr9, Pbk, Pcsk9, Pgm3, Piga, Pir, Pla2g12a, Pla2g7, Plac8, Plek, Plk3, Pltp, Pmvk, Pparg, Ppp1r3b, Ppp1r3g, Prkd3, Prom1, Prpf19, Prss8, Prtn3, Psmb9, Ptgds, Pvr, Rbbp8, Rbp1, Rcan2, Rcbtb2, Rdh11, Rfx4, Rgs2, Rhod, Rnd3, Robo1, Rorc, Rpap3, Rrn3, S100a8, S100a9, Saa1, Saa2, Saa3, Saa4, Samd9l, Sbk1, Scara5, Scd1, Sdf2l1, Serpina12, Serpina3n, Serpina4-ps1, Serpinb1a, Serpine2, Slc13a3, Slc17a4, Slc22a7, Slc25a25, Slc25a30, Slc25a45, Slc25a51, Slc35g1, Slc39a4, Slc3a1, Slc3a2, Slc41a2, Slc45a3, Slco1a4, Smc2, Snap29, Snx10, Socs3, Sparcl1, Spart, Spp1, Sqle, Srebf1, Steap4, Sucnr1, Syvn1, Tbx3, Tfrc, Tha1, Thrsp, Tm7sf2, Tmem106b, Tmem51, Tmem86a, Tnfaip8l1, Tnfrsf12a, Tstd1, Ttc27, Ubd, Ugdh, Ugt2b37, Unc13b, Usp18, Vcam1, Vnn1, Wfdc2, Zbp1, Zc3h15, Zrsr2-ps1 (PMID 19680557)

Tallow results in decreased expression of protein:
- B2m, Il18 (PMID 19680557)

Tallow affects the expression of protein:
- Ccl22 (PMID 19680557)
